SNRPD3: innate immunity interactions
Curated in InnateDB. Organism: Homo sapiens.

- EED physically associates with SNRPD3 (physical association). anti bait coimmunoprecipitation, epithelial cell, prostate gland, PMID 24457600
- RNF2 (RING1B) physically associates with SNRPD3 (physical association). coimmunoprecipitation, epithelial cell, prostate gland, PMID 24457600